Type: synthetic organic, approved drug

Targets:
1. Peroxisome proliferator-activated receptor-α [PPARA] (agonist; pEC50 6.0; human; PMID 17524639)
2. Peroxisome proliferator-activated receptor-β/δ [PPARD] (agonist, selective; pEC50 8.7; human; PMID 17524639)
3. Peroxisome proliferator-activated receptor-γ [PPARG] (agonist; pEC50 6.0; human; PMID 17524639)

Ligand: seladelpar